Organism: Homo sapiens

Receptors in cell-cell communication lists:
KIRREL1 (Kin of IRRE-like protein 1): listed by Cellinker (via LIANA), NicheNet v2
UNC5A (Netrin receptor UNC5A): listed by Cellinker (via LIANA), NicheNet v2
CD3D (T-cell surface glycoprotein CD3 delta chain): listed by NicheNet v2
CDHR5 (Cadherin-related family member 5): listed by NicheNet v1; predicted

Ligand: CDHR2
Protein name: Cadherin-related family member 2